# CelR regulon

Organism: Streptomyces coelicolor A3(2)
Source: RegPrecise 3
Regulator type: Transcription factor
Regulation mode: repressor
Size: 15 genes in 12 operons
Method: comparative genomics reconstruction; positions are relative to the first gene's start codon

Regulated operons:
Operon bglC2
  Site: CTATGGGAGCGCTTCCATGC at -16 (score 5.9)
  bglC2 (SCO2798): Beta-glucosidase (EC 3.2.1.21)
Operon SCO7559
  Site: CGCTGAGAGCGCTCTCAGAA at -62 (score 5.4)
  SCO7559: Putative sugar hydrolase
Operon SCO0716
  Site: GCGTGAGAGCGCTCTCAGGC at -53 (score 5.7)
  SCO0716: Putative glycosyl hydrolase
Operon cbhA
  Site: CAGTGGGAGCGGTTCCATCA at -318 (score 5.1)
  cbhA (SCO6548): 1,4-beta-cellobiohydrolase A (EC 3.2.1.91)
Operon SCO0643
  Site: CCTTGGGAGCGCTCCCATGC at -74 (score 6.3)
  SCO0643: Putative secreted cellulose-binding protein
Operon gunA2
  Sites: AAGTGGGAGCGCTCCCATCA at -87 (score 6); AGTTGGGAGCGCTCCCGCAC at -61 (score 5.3)
  gunA2 (SCO1187): Endoglucanase A (EC 3.2.1.4)
Operon lamA1
  Site: CTCTGAGAGCGCTCTCAGAA at -85 (score 5.7)
  lamA1 (SCO6665): Predicted endo-1,3-beta-glucanase
Operon SCO7637
  Site: CTTTGGGAGCGCTCCCATCG at 29 (score 6.2)
  SCO7637: Secreted endoglucanase
Operon cel1
  Site: ATTTGGGAGCGCTCCCATTC at -54 (score 6)
  cel1 (SCO0765): Secreted endoglucanase
Operon cbhB-celA3
  Sites: TGATGGAACCGCTCCCACTG at -221 (score 5.1); CTATGGGAGCGCTCCCACTG at -79 (score 6.5)
  cbhB (SCO6546): 1,4-beta-cellobiohydrolase B (EC 3.2.1.91)
  celA3 (SCO6545): Predicted endo-1,4-beta-glucanase
Operon cebE-cebF-cebG
  Site: TTGTGGGAGCGCTCCCACAC at -147 (score 6.6)
  cebE (SCO2795): Cellobiose specific ABC transporter, substrate-binding protein
  cebF (SCO2796): Cellobiose specific ABC transporter, permease protein 1
  cebG (SCO2797): Cellobiose specific ABC transporter, permease protein 2
Operon celR
  Site: GTGTGGGAGCGCTCCCACAA at -238 (score 6.6)
  celR (SCO2794): Cellobiose utilization transcriptional regulator CelR, LacI family

Biological process: Cellobiose utilization
Effector: Cellobiose
Regulator family: LacI
Regulator locus tag: SCO2794, SCO7554
Regulog: CelR - Streptomycetaceae
